Caption: Biosynthesis of mycophenolic acid: (a) Mycophenolic acid biosynthetic gene cluster in P. roqueforti.; (b) Proposed biosynthetic pathway for mycophenolic acid. 5-MOA (5-methylorsellinic acid); DHMB (4,6-dihydroxy-2-(hydroxymethyl)-3-methylbenzoic acid); DHMP (5,7-dihydroxy-4-methylphthalide); FDHMP (6-farnesyl-5,7-dihydroxy-4-methylphthalide); PP (pyrophosphate). Adapted from [,].
Paper: Secondary Metabolites Produced by the Blue-Cheese Ripening Mold Penicillium roqueforti; Biosynthesis and Regulation Mechanisms. Renato Chávez, et al. J Fungi (Basel). 2023 Apr;9(4):459. PMC10144355, F5
Pathway figure: Secondary Metabolites Produced by the Blue-Cheese Ripening Mold Penicillium roqueforti; Biosynthesis and Regulation Mechanisms
